Organism: Bordetella petrii (strain ATCC BAA-461 / DSM 12804 / CCUG 43448 / CIP 107267 / Se-1111R)

Member: 8-amino-7-oxononanoate synthase, gene bioF (Bpet0010), UniProt A9HVE9, EC 2.3.1.47
  6-carboxyhexanoyl-[ACP] + L-alanine + H(+) = (8S)-8-amino-7-oxononanoate + holo-[ACP] + CO2 [RHEA:42288]
  Cofactors: pyridoxal 5'-phosphate
  Function: Catalyzes the decarboxylative condensation of pimeloyl-[acyl-carrier protein] and L-alanine to produce 8-amino-7-oxononanoate (AON), [acyl-carrier protein], and carbon dioxide.
  Evidence for the pathway: by sequence model

Sub-pathway: biotin from 7,8-diaminononanoate
Step 2 of 2: Biotin synthase, gene bioB (Bpet3663), UniProt A9I023, EC 2.8.1.6
  (4R,5S)-dethiobiotin + (sulfur carrier)-SH + 2 reduced [2Fe-2S]-[ferredoxin] + 2 S-adenosyl-L-methionine = (sulfur carrier)-H + biotin + 2 5'-deoxyadenosine + 2 L-methionine + 2 oxidized [2Fe-2S]-[ferredoxin] [RHEA:22060]
  Cofactors: [4Fe-4S] cluster, [2Fe-2S] cluster
  Function: Catalyzes the conversion of dethiobiotin (DTB) to biotin by the insertion of a sulfur atom into dethiobiotin via a radical-based mechanism.
  Evidence for the pathway: by sequence model

Pathway: biotin biosynthesis (cofactor biosynthesis) in Bordetella petrii (strain ATCC BAA-461 / DSM 12804 / CCUG 43448 / CIP 107267 / Se-1111R).
